beta-1,3-glucan
Mus musculus, Comparative Toxicogenomics Database, MeSH C033363

Beta-1,3-glucan results in increased expression of protein:
- Cd4 (PMID 17690738)

Interactions in context:
- [Resveratrol co-treated with beta-1,3-glucan] results in increased expression of CD4 protein (PMID 17690738)
- [Resveratrol co-treated with beta-1,3-glucan] results in increased expression of CDC42 mRNA (PMID 17690738)
- [Resveratrol co-treated with beta-1,3-glucan] results in increased secretion of IL1B protein (PMID 17690738)
- [Resveratrol co-treated with beta-1,3-glucan] results in increased secretion of IL6 protein (PMID 17690738)
- [Resveratrol co-treated with beta-1,3-glucan] results in increased secretion of TNF protein (PMID 17690738)
